Target: SLC22A17
Organism: Homo sapiens
Identifier: Q8WUG5
Protein name: Solute carrier family 22 member 17

Regulation collected from pathway and interaction resources:
1. LCN2 (Neutrophil gelatinase-associated lipocalin) acts on SLC22A17 [CellPhoneDB, InnateDB; PMID 17253959]
2. RUNX1 (Runt-related transcription factor 1) represses transcription of SLC22A17 [ExTRI, NTNU.Curated, Pavlidis2021; PMID 19229297]
3. RUNX3 (Runt-related transcription factor 3) induces transcription of SLC22A17 [ExTRI, NTNU.Curated, Pavlidis2021; PMID 19229297]
4. Small molecules without a cited paper, each acts on SLC22A17: 30323, 31703 [CancerDrugsDB]

Intercellular roles and location: cell surface, intracellular, plasma membrane, receptor, transmembrane, transporter